Fucose-1-phosphate guanylyltransferase (FPGT, UniProt O14772)

Organism: Homo sapiens
EC: 2.7.7.30

Function:
Catalyzes the formation of GDP-L-fucose from GTP and L-fucose-1-phosphate. Functions as a salvage pathway to reutilize L-fucose arising from the turnover of glycoproteins and glycolipids.

Reactions catalysed:
Fucose 1-phosphate + Guanosine triphosphate <=> GDP-L-fucose + Pyrophosphate